# pcrB to yerH operon

Organism: Bacillus subtilis 168
Source: SubtiWiki

Genes in order:
1. pcrB (BSU_06600): heptaprenylglyceryl phosphate synthase
2. pcrA (BSU_06610): ATP-dependent DNA helicase
3. ligA (BSU_06620): DNA ligase (NAD-dependent)
4. yerH (BSU_06630): unknown

Repressed by: lexA
